Regulated operon: argS
Organism: Bacillus subtilis 168
Source: DBTBS 4.1

Genes
Genes Synonyms Direction Genome position Function COG ID
argS
- 3833650..3835320 COG0018J

Operon evidence: Genome analysis
Reference: Presecan E, et al. (1997), Genbank Z97024

Promoters

No Data

Terminator

Terminator sequence Absolute position Position from stop codon Free energy [kcal/mol] Downstream of
CAAAAGGACAAAGTCTTCGGGCTTTGTCCTTTTTTTATGAGAAA
     >>>>>>>>>>    <<<<<<<<<<
3833614..3833637
13..36
-17.9
argS
